Pantothenate and CoA biosynthesis (SABIO-RK pathway)
Class: Metabolism of Cofactors and Vitamins

1. NADP+ + (R)-2,3-Dihydroxy-3-methylbutanoate <-> H+ + NADPH + (S)-2-Acetolactate
   ketol-acid reductoisomerase [NAD(P)+] (EC 1.1.1.383): Ignisphaera aggregans ilvC (E0SRA9)
   ketol-acid reductoisomerase (EC 1.1.1.86): Escherichia coli ilvC (P05793)
   inhibitors (-): (2S)-2,3-Dihydroxy-3-methylbutanoate; (R)-2-Hydroxy-2-methyl-3-oxobutanoate; 2,3-Dihydroxy-3-methylbutanoate; 2-Hydroxy-2-methylpropionate; 3-Aminopyridine NADP; Mn2+
   cofactors: Mg2+
2. (R)-2,3-Dihydroxy-3-methylbutanoate <-> H2O + alpha-Ketovaline
3. CO2 + 2-Acetolactate <-> 2 Pyruvate
   acetolactate synthase (EC 2.2.1.6): Arabidopsis thaliana ALS (P17597); Escherichia coli ilvM (P0ADG1), gcl (P0AEP7), ilvG (P0DP90); Lactococcus lactis subsp. lactis; Nicotiana tabacum ALS SURB (P09114), ALS SURA (P09342)
   inhibitors (-): L-Isoleucine; L-Leucine; L-Valine
   cofactors: FAD; Mg2+; Thiamine diphosphate
4. H+ + NADPH + 2-Acetolactate <-> NADP+ + 2,3-Dihydroxy-3-methylbutanoate
   ketol-acid reductoisomerase (EC 1.1.1.86): Escherichia coli ilvC (P05793)
   cofactors: Mg2+
5. NAD+ + 5,6-Dihydrouracil <-> NADH + H+ + Uracil
   dihydropyrimidine dehydrogenase (NAD+) (EC 1.3.1.1): Escherichia coli preA (P25889), preT (P76440); Rattus norvegicus
6. NADP+ + 5,6-Dihydrouracil <-> H+ + Uracil + NADPH
   dihydropyrimidine dehydrogenase (NADP+) (EC 1.3.1.2): Rattus norvegicus Dpyd (O89000)
   cofactors: FAD; Fe2+
7. H2O + 5,6-Dihydrouracil <-> N-Carbamoyl-beta-alanine
   dihydropyrimidinase (EC 3.5.2.2): Blastobacter sp.; Pseudomonas aeruginosa dht (Q9I676); Rattus norvegicus; Saccharomyces kluyveri PYD2 (Q9P903)
   activators (+): Ca2+; Cd2+; Co2+; Mg2+; Mn2+; Ni2+; Zn2+
   inhibitors (-): (+)-Dihydromyricetin; Myricetin
   cofactors: Co2+
8. L-Aspartate <-> CO2 + beta-Alanine
   aspartate 1-decarboxylase (EC 4.1.1.11): Escherichia coli panD (P0A790), panD (P0C7I4); Homo sapiens GADL1 (Q6ZQY3)
   inhibitors (-): 3-Hydroxyaspartic acid; D-Serine; L-Cysteate; L-Glutamate; L-Serine; Oxaloacetate; Succinate
   cofactors: Pyridoxal phosphate; Pyruvate
9. L-Valine + 2-Oxoglutarate <-> L-Glutamate + alpha-Ketovaline
   branched-chain-amino-acid transaminase (EC 2.6.1.42): Arabidopsis thaliana BCAT3 (Q9M401); Bacillus anthracis ilvE1 (Q81JD6); Bacillus cereus ilvE (Q84CY6); Bacillus subtilis ilvE (O31461), ilvK (P39576); Homo sapiens BCAT2 (O15382); Methanococcus aeolicus ilvE (A6UWA0); Rattus norvegicus Bcat2 (O35854), Bcat1 (P54690)
   activators (+): 1,4-Dithiothreitol
   cofactors: Pyridoxal phosphate
10. H2O + 5,10-Methylenetetrahydrofolate + alpha-Ketovaline <-> 5,6,7,8-Tetrahydrofolate + 2-Dehydropantoate
   3-methyl-2-oxobutanoate hydroxymethyltransferase (EC 2.1.2.11): Escherichia coli panB (P31057)
11. N-((R)-Pantothenoyl)-L-cysteine <-> CO2 + Pantetheine
12. ATP + N-((R)-Pantothenoyl)-L-cysteine <-> ADP + (R)-4'-Phosphopantothenoyl-L-cysteine
13. Acceptor + (R)-Pantothenate <-> Reduced acceptor + Pantothenol
14. ATP + L-Cysteine + D-4'-Phosphopantothenate <-> ADP + Phosphate + (R)-4'-Phosphopantothenoyl-L-cysteine
15. L-Cysteine + CTP + D-4'-Phosphopantothenate <-> Diphosphate + CMP + (R)-4'-Phosphopantothenoyl-L-cysteine
   phosphopantothenate---cysteine ligase (EC 6.3.2.5): Enterococcus faecalis; Escherichia coli coaBC (P0ABQ0)
   activators (+): Mg2+
   cofactors: Riboflavin-5-phosphate
16. L-Cysteine + CTP + D-4'-Phosphopantothenate <-> Phosphate + CDP + (R)-4'-Phosphopantothenoyl-L-cysteine
17. 2-Dehydropantoate + 3'-NADPH <-> (R)-Pantoate + 3'-NADP+
   2-dehydropantoate 2-reductase (EC 1.1.1.169): Escherichia coli panE (P0A9J4)
18. 2-Dehydropantoate + 3-APADPH <-> (R)-Pantoate + 3-APADP+
   2-dehydropantoate 2-reductase (EC 1.1.1.169): Escherichia coli panE (P0A9J4)
19. 2-Dehydropantoate + NHDPH <-> (R)-Pantoate + NHDP+
   2-dehydropantoate 2-reductase (EC 1.1.1.169): Escherichia coli panE (P0A9J4)
20. 2-Dehydropantoate + alpha-NADPH <-> (R)-Pantoate + alpha-NADP+
   2-dehydropantoate 2-reductase (EC 1.1.1.169): Escherichia coli panE (P0A9J4)
21. 2-Dehydropantoate + tNADPH <-> (R)-Pantoate + tNADP+
   2-dehydropantoate 2-reductase (EC 1.1.1.169): Escherichia coli panE (P0A9J4)
22. H+ + NADPH + 3-Methyl-2-oxopentanoate <-> NADP+ + 2-Hydroxy-3-methyl-n-valerate
   2-dehydropantoate 2-reductase (EC 1.1.1.169): Escherichia coli panE (P0A9J4)
23. H2O + O2 + Spermine <-> H2O2 + 3-Aminopropanal + Spermidine
   N1-acetylpolyamine oxidase (EC 1.5.3.13): Mus musculus Paox (Q8C0L6)
   With oxygen as acceptor (EC 1.5.3): Homo sapiens SMOX (Q9NWM0)
   spermine oxidase (EC 1.5.3.16): Ascaris suum; Homo sapiens PAOX (Q6QHF9); Zea mays
   cofactors: FAD
24. Diphosphate + 3'-Dephospho-CoA <-> ATP + 4'-Phosphopantetheine
   pantetheine-phosphate adenylyltransferase (EC 2.7.7.3): Escherichia coli coaD (P0A6I6)
25. CO2 + (S)-2-Acetolactate <-> 2 Pyruvate
   acetolactate synthase (EC 2.2.1.6): Escherichia coli ilvM (P0ADG1), ilvG (P0DP90)
   inhibitors (-): 2-Oxobutyrate; Benzaldehyde
26. H+ + NADPH + alpha-Ketovaline <-> NADP+ + Hydroxyisovalerate
   2-dehydropantoate 2-reductase (EC 1.1.1.169): Escherichia coli panE (P0A9J4)
   ketol-acid reductoisomerase (EC 1.1.1.86): Escherichia coli ilvC (P05793)
   cofactors: Mg2+
27. 2,3-Dihydroxy-3-methylbutanoate <-> H2O + alpha-Ketovaline
   dihydroxy-acid dehydratase (EC 4.2.1.9): Spinacia oleracea
28. H2O + N-Carbamoyl-beta-alanine <-> CO2 + NH3 + beta-Alanine
   beta-ureidopropionase (EC 3.5.1.6): Arabidopsis thaliana PYD3 (Q8H183); Homo sapiens UPB1 (Q9UBR1); Rattus norvegicus Upb1 (Q03248); Zea mays B4FSZ8
   inhibitors (-): (R)-2-Phenylpropionic acid; (RS)-2-(2,6-Dinitrophenoxy)-propionic acid; (RS)-2-Benzylpropionic acid; (S)-2-Phenylpropionic acid; 5-Aminolevulinate; Butanoate; Cyclopropane carboxylic acid; Isobutanoate; Phenylpropanoate; Propanoate
29. ATP + beta-Alanine + (R)-Pantoate <-> Diphosphate + AMP + (R)-Pantothenate
   pantoate---beta-alanine ligase (EC 6.3.2.1): Escherichia coli panC (P31663); Mycobacterium tuberculosis panC (P9WIL5)
   inhibitors (-): alpha,beta-Methylene ATP
   cofactors: K+; Mg2+
30. H2O + Pantetheine <-> Cysteamine + (R)-Pantothenate
31. ATP + Pantetheine <-> ADP + 4'-Phosphopantetheine
32. (R)-4'-Phosphopantothenoyl-L-cysteine <-> CO2 + 4'-Phosphopantetheine
   phosphopantothenoylcysteine decarboxylase (EC 4.1.1.36): Bos taurus PPCDC (Q58DB8); Equus caballus; Escherichia coli coaBC (P0ABQ0); Homo sapiens PPCDC (Q96CD2); Oryctolagus cuniculus; Rattus norvegicus; Sus scrofa
   activators (+): Mg2+
   inhibitors (-): Pyridoxal phosphate
   cofactors: Riboflavin-5-phosphate
33. NAD+ + (R)-Pantoate <-> NADH + H+ + (R)-4-Dehydropantoate
34. NADP+ + (R)-Pantoate <-> H+ + NADPH + 2-Dehydropantoate
   2-dehydropantoate 2-reductase (EC 1.1.1.169): Escherichia coli panE (P0A9J4)
   ketol-acid reductoisomerase (EC 1.1.1.86): Escherichia coli ilvC (P05793)
   activators (+): 2,2,2-Trifluoroethylamine; 2-Aminopropane; 2-Fluoroethylamine; Acetate; Butylamine; Ethanolamine; Ethylamine; Formate; Methylamine; NH3; Propargylamine; Propylamine; beta-Aminopropionitrile
   cofactors: Mg2+
35. ATP + 4'-Phosphopantetheine <-> Diphosphate + Dephospho-CoA
   pantetheine-phosphate adenylyltransferase (EC 2.7.7.3): Arabidopsis thaliana COAD (Q9ZPV8); Escherichia coli; Homo sapiens COASY (Q13057); Rattus norvegicus; Sus scrofa
   inhibitors (-): Coenzyme A
   cofactors: Mg2+
36. H2O + (R)-Pantothenate <-> beta-Alanine + (R)-Pantoate
37. ATP + (R)-Pantothenate <-> ADP + D-4'-Phosphopantothenate
   pantothenate kinase (EC 2.7.1.33): Arabidopsis thaliana PANK2 (Q8L5Y9); Aspergillus nidulans panK (O93921); Bacillus subtilis coaX (P37564); Escherichia coli coaA (P0A6I3); Helicobacter pylori coaX (O25533); Homo sapiens PANK2 (Q9BZ23), PANK3 (Q9H999); Mus musculus Pank1 (Q8K4K6), Pank3 (Q8R2W9); Mycobacterium tuberculosis coaA (P9WPA7); Rattus norvegicus Pank4 (Q923S8); Staphylococcus aureus coaW (Q2FWC7); Thermococcus kodakaraensis TK2141 (Q5JHF1); Thermotoga maritima coaX (Q9WZY5)
   activators (+): L-Carnitine
   inhibitors (-): Acetyl-CoA; Coenzyme A; Malonyl-CoA; N-Heptylpantothenamide; N-Nonylpantothenamide; N-Pentylpantothenamide; Palmitoyl-CoA
   cofactors: Mg2+
38. NAD+ + H2O + (R)-4-Dehydropantoate <-> NADH + H+ + (R)-3,3-Dimethylmalate
39. ATP + Dephospho-CoA <-> ADP + Coenzyme A
   dephospho-CoA kinase (EC 2.7.1.24): Escherichia coli; Homo sapiens COASY (Q13057); Rattus norvegicus Dcakd (Q6AY55); Sus scrofa
   cofactors: Mg2+
40. H2O + Dephospho-CoA <-> AMP + 4'-Phosphopantetheine
41. NAD+ + (R)-3,3-Dimethylmalate <-> NADH + CO2 + alpha-Ketovaline
42. NAD+ + (R)-3,3-Dimethylmalate <-> NADH + H+ + CO2 + alpha-Ketovaline
43. H2O + Holo-[acyl-carrier protein] <-> Apo-[acyl-carrier protein] + 4'-Phosphopantetheine
44. Coenzyme A + Apo-[acyl-carrier protein] <-> Adenosine 3',5'-bisphosphate + Holo-[acyl-carrier protein]
   holo-[acyl-carrier-protein] synthase (EC 2.7.8.7): Bacillus subtilis acpS (P96618); Saccharomyces cerevisiae LYS2 (P07702), LYS5 (P50113)